*Fatty Acid Degradation in an unnamed organism
Subsystem of  (BioModels MODEL2408040003), a genome-scale metabolic model of an unnamed organism. It holds 35 reactions and 19 genes.

- FAD + Butanoyl_CoA -> FADH2 + trans But 2 enoyl CoA in the mitochondria. butyryl-CoA dehydrogenase (EC 1.3.8.7, 1.3.8.8, 1.3.8.9), encoded by LdBPK_060910 or LdBPK_282700 or LdBPK_352780.
- S 3 Hydroxybutyryl CoA <-> H2O + trans But 2 enoyl CoA in the mitochondria. trans-but-2-enoyl-coA hydratase (EC 4.2.1.17), encoded by LdBPK_292420 or LdBPK_261530 or LdBPK_350360 or LdBPK_323830 or LdBPK_332740 or LdBPK_363440.
- FAD + Decanoyl_CoA -> FADH2 + trans Dec 2 enoyl CoA in the mitochondria. decanoyl-CoA dehydrogenase (EC 1.3.8.7, 1.3.8.8, 1.3.8.9), encoded by LdBPK_060910 or LdBPK_282700 or LdBPK_352780.
- S 3 Hydroxydecanoyl CoA <-> H2O + trans Dec 2 enoyl CoA in the mitochondria. trans-dec-2-enoyl-coA hydratase (EC 4.2.1.17), encoded by LdBPK_292420 or LdBPK_261530 or LdBPK_350360 or LdBPK_323830 or LdBPK_332740 or LdBPK_363440.
- FAD + Dodecanoyl CoA n C120CoA -> FADH2 + trans Dodec 2 enoyl CoA in the mitochondria. dodecanoyl-CoA dehydrogenase (EC 1.3.8.7, 1.3.8.8, 1.3.8.9), encoded by LdBPK_060910 or LdBPK_282700 or LdBPK_352780.
- S 3 Hydroxydodecanoyl CoA <-> H2O + trans Dodec 2 enoyl CoA in the mitochondria. trans-dodec-2-enoyl-coA hydratase (EC 4.2.1.17), encoded by LdBPK_292420 or LdBPK_261530 or LdBPK_350360 or LdBPK_323830 or LdBPK_332740 or LdBPK_363440.
- FAD + Palmitoyl CoA n C160CoA -> FADH2 + trans Hexadec 2 enoyl CoA in the mitochondria. hexadecanoyl-CoA dehydrogenase (EC 1.3.8.7, 1.3.8.8, 1.3.8.9), encoded by LdBPK_060910 or LdBPK_282700 or LdBPK_352780.
- S 3 Hydroxyhexadecanoyl CoA <-> H2O + trans Hexadec 2 enoyl CoA in the mitochondria. trans-hexadec-2-enoyl-coA hydratase (EC 4.2.1.17), encoded by LdBPK_292420 or LdBPK_261530 or LdBPK_350360 or LdBPK_323830 or LdBPK_332740 or LdBPK_363440.
- FAD + Hexanoyl_CoA -> FADH2 + trans Hex 2 enoyl CoA in the mitochondria. hexanoyl-CoA dehydrogenase (EC 1.3.8.7, 1.3.8.8, 1.3.8.9), encoded by LdBPK_060910 or LdBPK_282700 or LdBPK_352780.
- S 3 Hydroxyhexanoyl CoA <-> H2O + trans Hex 2 enoyl CoA in the mitochondria. trans-hex-2-enoyl-coA hydratase (EC 4.2.1.17), encoded by LdBPK_292420 or LdBPK_261530 or LdBPK_350360 or LdBPK_323830 or LdBPK_332740 or LdBPK_363440.
- FAD + Octanoyl_CoA -> FADH2 + trans Oct 2 enoyl CoA in the mitochondria. octanoyl-CoA dehydrogenase (EC 1.3.8.7, 1.3.8.8, 1.3.8.9), encoded by LdBPK_060910 or LdBPK_282700 or LdBPK_352780.
- S 3 Hydroxyoctanoyl CoA <-> H2O + trans Oct 2 enoyl CoA in the mitochondria. trans-oct-2-enoyl-coA hydratase (EC 4.2.1.17), encoded by LdBPK_292420 or LdBPK_261530 or LdBPK_350360 or LdBPK_323830 or LdBPK_332740 or LdBPK_363440.
- FAD + Tetradecanoyl CoA n C140CoA -> FADH2 + trans Tetradec 2 enoyl CoA in the mitochondria. tetradecanoyl-CoA dehydrogenase (EC 1.3.8.7, 1.3.8.8, 1.3.8.9), encoded by LdBPK_060910 or LdBPK_282700 or LdBPK_352780.
- S 3 Hydroxytetradecanoyl CoA <-> H2O + trans Tetradec 2 enoyl CoA in the mitochondria. trans-tetradec-2-enoyl-coA hydratase (EC 4.2.1.17), encoded by LdBPK_292420 or LdBPK_261530 or LdBPK_350360 or LdBPK_323830 or LdBPK_332740 or LdBPK_363440.
- 2 Acetyl_CoA <-> Coenzyme_A + Acetoacetyl_CoA in the mitochondria. acetyl-CoA C-acetyltransferase (EC 2.3.1.16), encoded by LdBPK_230860.
- H + Nicotinamide adenine dinucleotide reduced + Acetoacetyl_CoA <-> NAD+ + S 3 Hydroxybutyryl CoA in the mitochondria. 3-hydroxyacyl-CoA dehydrogenase (acetoacetyl-CoA) (EC 1.1.1.35), encoded by LdBPK_261530 or LdBPK_361200 or LdBPK_332740.
- Acetyl_CoA + Butanoyl_CoA <-> Coenzyme_A + 3 Oxohexanoyl CoA in the mitochondria. acetyl-CoA C-acyltransferase (butanoyl-CoA) (EC 2.3.1.16), encoded by LdBPK_230860.
- H + Nicotinamide adenine dinucleotide reduced + 3 Oxohexanoyl CoA <-> NAD+ + S 3 Hydroxyhexanoyl CoA in the mitochondria. 3-hydroxyacyl-CoA dehydrogenase (3-oxohexanoyl-CoA) (EC 1.1.1.35), encoded by LdBPK_261530 or LdBPK_361200 or LdBPK_332740.
- Acetyl_CoA + Hexanoyl_CoA <-> Coenzyme_A + 3 Oxooctanoyl CoA in the mitochondria. acetyl-CoA C-acyltransferase (hexanoyl-CoA) (EC 2.3.1.16), encoded by LdBPK_230860.
- H + Nicotinamide adenine dinucleotide reduced + 3 Oxooctanoyl CoA <-> NAD+ + S 3 Hydroxyoctanoyl CoA in the mitochondria. 3-hydroxyacyl-CoA dehydrogenase (3-oxooctanoyl-CoA) (EC 1.1.1.35), encoded by LdBPK_261530 or LdBPK_361200 or LdBPK_332740.
- Acetyl_CoA + Octanoyl_CoA <-> Coenzyme_A + 3 Oxodecanoyl CoA in the mitochondria. acetyl-CoA C-acyltransferase (octanoyl-CoA) (EC 2.3.1.16), encoded by LdBPK_230860.
- H + Nicotinamide adenine dinucleotide reduced + 3 Oxodecanoyl CoA <-> NAD+ + S 3 Hydroxydecanoyl CoA in the mitochondria. 3-hydroxyacyl-CoA dehydrogenase (3-oxodecanoyl-CoA) (EC 1.1.1.35), encoded by LdBPK_261530 or LdBPK_361200 or LdBPK_332740.
- Acetyl_CoA + Decanoyl_CoA <-> Coenzyme_A + 3 Oxododecanoyl CoA in the mitochondria. acetyl-CoA C-acyltransferase (decanoyl-CoA) (EC 2.3.1.16), encoded by LdBPK_230860.
- H + Nicotinamide adenine dinucleotide reduced + 3 Oxododecanoyl CoA <-> NAD+ + S 3 Hydroxydodecanoyl CoA in the mitochondria. 3-hydroxyacyl-CoA dehydrogenase (3-oxododecanoyl-CoA) (EC 1.1.1.35), encoded by LdBPK_261530 or LdBPK_361200 or LdBPK_332740.
- Acetyl_CoA + Dodecanoyl CoA n C120CoA <-> Coenzyme_A + 3 Oxotetradecanoyl CoA in the mitochondria. acetyl-CoA C-acyltransferase (dodecanoyl-CoA) (EC 2.3.1.16), encoded by LdBPK_230860.
- H + Nicotinamide adenine dinucleotide reduced + 3 Oxotetradecanoyl CoA <-> NAD+ + S 3 Hydroxytetradecanoyl CoA in the mitochondria. 3-hydroxyacyl-CoA dehydrogenase (3-oxotetradecanoyl-CoA) (EC 1.1.1.35), encoded by LdBPK_261530 or LdBPK_361200 or LdBPK_332740.
- Acetyl_CoA + Tetradecanoyl CoA n C140CoA <-> Coenzyme_A + 3 Oxohexadecanoyl CoA in the mitochondria. acetyl-CoA C-acyltransferase (tetradecanoyl-CoA) (EC 2.3.1.16), encoded by LdBPK_230860.
- H + Nicotinamide adenine dinucleotide reduced + 3 Oxohexadecanoyl CoA <-> NAD+ + S 3 Hydroxyhexadecanoyl CoA in the mitochondria. 3-hydroxyacyl-CoA dehydrogenase (3-oxohexadecanoyl-CoA) (EC 1.1.1.35), encoded by LdBPK_261530 or LdBPK_361200 or LdBPK_332740.
- ATP + Coenzyme_A + Gamma linolenic acid 183 <-> AMP + Diphosphate + gamma Linoyl CoA n C1836 9 12CoA in the cytosol. fatty-acid--CoA ligase (gamla) (EC 6.2.1.3), encoded by LdBPK_010490 or LdBPK_010510 or LdBPK_010520 or LdBPK_010540 or LdBPK_010550 or LdBPK_030220 or LdBPK_130300 or LdBPK_281250.
- ATP + Coenzyme_A + tetradecanoate_C140 <-> AMP + Diphosphate + Tetradecanoyl CoA n C140CoA in the cytosol. fatty-acid--CoA ligase (tetradecanoate) (EC 6.2.1.3), encoded by LdBPK_010490 or LdBPK_010510 or LdBPK_010520 or LdBPK_010540 or LdBPK_010550 or LdBPK_030220 or LdBPK_130300 or LdBPK_281250.
- ATP + Coenzyme_A + hexadecanoate n C160 <-> AMP + Diphosphate + Palmitoyl CoA n C160CoA in the cytosol. fatty-acid--CoA ligase (hexadecanoate) (EC 6.2.1.3), encoded by LdBPK_010490 or LdBPK_010510 or LdBPK_010520 or LdBPK_010540 or LdBPK_010550 or LdBPK_030220 or LdBPK_130300 or LdBPK_281250.
- ATP + Coenzyme_A + octadecanoate n C180 <-> AMP + Diphosphate + Stearyl CoA n C180CoA in the cytosol. fatty-acid--CoA ligase (octadecanoate) (EC 6.2.1.3), encoded by LdBPK_010490 or LdBPK_010510 or LdBPK_010520 or LdBPK_010540 or LdBPK_010550 or LdBPK_030220 or LdBPK_130300 or LdBPK_281250.
- ATP + Coenzyme_A + octadecenoate n C181 <-> AMP + Diphosphate + Oleoyl CoA n C1819CoA in the cytosol. fatty-acid--CoA ligase (octadecenoate) (EC 6.2.1.3), encoded by LdBPK_010490 or LdBPK_010510 or LdBPK_010520 or LdBPK_010540 or LdBPK_010550 or LdBPK_030220 or LdBPK_130300 or LdBPK_281250.
- ATP + Coenzyme_A + octadecdienoate n C182 <-> AMP + Diphosphate + Linoleoyl CoA n C1829 12CoA in the cytosol. fatty-acid--CoA ligase (octadecynoate) (EC 6.2.1.3), encoded by LdBPK_010490 or LdBPK_010510 or LdBPK_010520 or LdBPK_010540 or LdBPK_010550 or LdBPK_030220 or LdBPK_130300 or LdBPK_281250.
- ATP + Coenzyme_A + Alpha linolenic acid 183 <-> AMP + Diphosphate + alpha Linoyl CoA n C1839 12 15CoA in the cytosol. fatty-acid--CoA ligase (alpla) (EC 6.2.1.3), encoded by LdBPK_010490 or LdBPK_010510 or LdBPK_010520 or LdBPK_010540 or LdBPK_010550 or LdBPK_030220 or LdBPK_130300 or LdBPK_281250.